Lasmiditan succinate (JAN/USAN)
KEGG drug D10424
Also called: lasmiditan hemisuccinate; Reyvow (TN)

Properties:
- Formula: (C19H18F3N3O2)2. C4H6O4
- Exact mass: 872.2968
- Mol weight: 872.81

Efficacy:
- Antimigraine, Hydroxytryptamine receptor agonist

Targets:
- HTR1F

Pathways of the targets:
- Neuroactive ligand-receptor interaction (hsa04080)
- Serotonergic synapse (hsa04726)

Classification:
- Anatomical Therapeutic Chemical (ATC) classification > N NERVOUS SYSTEM > N02 ANALGESICS > N02C ANTIMIGRAINE PREPARATIONS > N02CC Selective serotonin (5HT1) agonists > N02CC08 Lasmiditan
- USP drug classification > Antimigraine Agents > Serotonin (5-HT) Receptor Agonists > Lasmiditan
- Therapeutic category of drugs in Japan > 1  Agents affecting nervous system and sensory organs > 11  Agents affecting central nervous system > 119  Miscellaneous > 1190  Miscellaneous
- Target-based classification of drugs > G Protein-coupled receptors > Rhodopsin family > Serotonin > HTR1F
- New drug approvals in the USA [br08319.html] > New molecular entities and new therapeutic biological products
- New drug approvals in Europe [br08329.html] > European public assessment reports (EPAR) authorised medicine
- New drug approvals in Japan [br08318.html] > Drugs with new active ingredients
- New drug approvals in the USA, Europe and Japan [br08328.html] > Approval dates by FDA, EMA and PMDA

Comment:
- Treatment of acute migraine
- Therapeutic category: 1190
- ATC code: N02CC08
- Chemical structure group: DG01332
- Product (DG01332): D10424<JP/US>

Cross-references:
- CAS: 439239-92-6
- PubChem: 172232517
